XI-006
Homo sapiens, Comparative Toxicogenomics Database, MeSH C000607970

Interactions in context:
- XI-006 inhibits the reaction [formononetin results in increased expression of CCNB1 protein] (PMID 28414026)
- XI-006 inhibits the reaction [formononetin results in increased expression of CCND1 protein] (PMID 28414026)
- XI-006 inhibits the reaction [formononetin results in decreased expression of TP53 protein] (PMID 28414026)
